Automatic matches of the figure's words to Drosophila melanogaster gene names (unchecked): sr, Pdf, Clk

Caption: A Model for the Integration of PDF in the Molecular ClockworkCLK transcriptional activity and neuronal activity indirectly regulates pdf levels (red inhibitory arrow) likely through a common pathway involving hr38 and sr (green arrow). PDF feedbacks into the s-LNvs to resist its own inhibition by suppressing CLK activity (red inhibitory arrow) and inducing its own transcription (dotted green arrow). The model predicts that post-translational control over PDF expression/processing/secretion regulates pdf transcription.
Paper: PDF Signaling Is an Integral Part of the Drosophila Circadian Molecular Oscillator. Shaul Mezan, et al. Cell Rep. 2016 Oct 11;17(3):708-719. PMC5081397, F6
Pathway figure: A Model for the Integration of PDF in the Molecular ClockworkCLK transcriptional activity and neuronal activity indirectly regulates pdf levels (red inhibitory arrow) likely through a common pathway involving hr38 and sr (green arrow)
